MNXR131870: plasmin

Reaction: D-Val-Leu-Lys + 4-nitroaniline = D-Val-Leu-Lys-p-nitroanilide + H2O
Not balanced or not checked.
Compounds:
- D-Val-Leu-Lys (MNXM164719; sabiorkM:27104)
- 4-nitroaniline (MNXM2087; chebi:17064), C6H6N2O2, charge 0, SMILES NC1=CC=C([N+](=O)[O-])C=C1
- D-Val-Leu-Lys-p-nitroanilide (MNXM167593; sabiorkM:28580)
- H2O (WATER; mnx:WATER), H2O, charge 0, SMILES [H]O[H]
EC numbers: 3.4.21; 3.4.21.7 (plasmin)

The same reaction in each source database:
- SABIO-RK 13235: H2O + D-Val-Leu-Lys-p-nitroanilide = 4-Nitroaniline + D-Val-Leu-Lys
